Ligand: IL2RG
Organism: Homo sapiens
Protein name: Cytokine receptor common subunit gamma

Receptors in cell-cell communication lists:
- CADM3 (Cell adhesion molecule 3): listed by Cellinker (via LIANA)
- IL2 (Interleukin-2): listed by HPMR (via LIANA); most lists have ligand and receptor the other way round